1,4-bis(2,3-epoxypropoxy)butane
Homo sapiens, Comparative Toxicogenomics Database, MeSH C014376

1,4-bis(2,3-epoxypropoxy)butane results in increased expression of mRNA:
- IL1B, TNF (PMID 33096205)

1,4-bis(2,3-epoxypropoxy)butane results in increased expression of protein:
- PTGS2 (PMID 33096205)

Effects on cell and tissue processes:
- 1,4-bis(2,3-epoxypropoxy)butane results in decreased cellular metabolic process, in HaCaT Cells (PMID 33096205)
- 1,4-bis(2,3-epoxypropoxy)butane results in decreased cellular metabolic process, in Dermis, Fibroblasts, Cell Line (PMID 33096205)
- 1,4-bis(2,3-epoxypropoxy)butane results in decreased membrane organization, in HaCaT Cells, Cell Membrane (PMID 33096205)
- 1,4-bis(2,3-epoxypropoxy)butane results in decreased membrane organization, in Dermis, Fibroblasts, Cell Line, Cell Membrane (PMID 33096205)
- 1,4-bis(2,3-epoxypropoxy)butane affects reactive oxygen species metabolic process, in HaCaT Cells (PMID 33096205)
- 1,4-bis(2,3-epoxypropoxy)butane affects reactive oxygen species metabolic process, in Dermis, Fibroblasts, Cell Line (PMID 33096205)
- [1,4-bis(2,3-epoxypropoxy)butane affects reactive oxygen species metabolic process] which results in increased abundance of Reactive Oxygen Species, in HaCaT Cells (PMID 33096205)
- [1,4-bis(2,3-epoxypropoxy)butane affects reactive oxygen species metabolic process] which results in increased abundance of Reactive Oxygen Species, in Dermis, Fibroblasts, Cell Line (PMID 33096205)
- 1,4-bis(2,3-epoxypropoxy)butane affects regulation of mitochondrial membrane potential, in HaCaT Cells, Mitochondria (PMID 33096205)
- 1,4-bis(2,3-epoxypropoxy)butane affects regulation of mitochondrial membrane potential, in Dermis, Fibroblasts, Cell Line, Mitochondria (PMID 33096205)
